MNXR173674: R09274

Reaction: 2-oxo-2H-pyran-4,6-dicarboxylate + methanol = 4-Carboxy-2-hydroxy-6-methoxy-6-oxohexa-2,4-dienoate
Mass and charge balanced.

The same reaction in each source database:
- ModelSEED rxn16134 (R09274): 4-Carboxy-2-hydroxy-6-methoxy-6-oxohexa-2,4-dienoate = Methanol + 2-Pyrone-4,6-dicarboxylate
